Col6a6 (MGI:MGI:2444259)
GO-CAM causal activity model. Organism: Mus musculus.

Other statements:
- Col6a6 (located in extracellular matrix) [sequence orthology: PMID 18400749]
- Col6a6 (located in extracellular region (part of calcaneus)) [direct assay: PMID 24563484]